Autophagy during viral infection — a double-edged sword
Autophagy during viral infection — a double-edged sword. Younho Choi, et al. Nat Rev Microbiol. 2018;16(6):341-354. PMC6907743, F3

Viruses interfere with autophagosome formation and fusion with the lysosome. Herpes simplex virus type 1 (HSV-1) neurovirulence factor ICP34.5 directly targets Beclin 1 to block autophagosome formation. ICP34.5 also recruits the phosphatase PP1α to dephosphorylate eukaryotic translation initiation factor 2 subunit 1 (eIF2α) and blocks tank-binding kinase 1 (TBK1)-mediated autophagosome maturation. HSV-1 tegument protein Us11 interacts with interferon-induced, double-stranded RNA-activated protein kinase (PKR) to prevent the phosphorylation of eIF2α and regulates autophagosome formation. Human cytomegalovirus (HCMV) encodes a functional homologue of ICP34.5 called TRS1, which can bind to Beclin 1 and inhibit autophagy. γ-Herpesviruses carry viral homologues of B cell lymphoma-2 (vBCL-2), which attenuate autophagosome formation by interacting with Beclin 1. vBCL-2 evades JUN N-terminal kinase (JNK) phosphorylation, allowing it to bind to Beclin 1 with high affinity. Kaposi’s sarcoma-associated herpesvirus (KSHV) expresses another host protein homologue, vFLIP, that prevents autophagy protein 3 (ATG3) from processing LC3 during phagosome elongation. KSHV K7 interacts with Rubicon and inhibits fusion of the autophagosome with the lysosome. Viruses also control autophagosome formation and remodel vesicles for viral replication. Poliovirus induces autophagy to form a double-membrane vesicle (DMV) for replication. The poliovirus proteins 2BC and 3A increase LC3 lipidation and DMV formation. The foot-and-mouth disease virus (FMDV) capsid protein VP1 uses the adaptor p62 for autophagosome formation. Mouse hepatitis virus (MHV) hijacks the LC3-coated EDEMsosome by accumulating endoplasmic reticulum (ER) degradation-enhancing α-mannosidase-like protein 1 (EDEM1) and OS-9 in DMVs. Flaviviruses (dengue virus (DENV), West Nile virus (WNV) and Zika virus (ZIKV)) use ER-derived membranes for viral replication. ZIKV non-structural protein 4A (NS4A) and NS4B activate autophagy by inhibiting AKT and mechanistic target of rapamycin complex 1 (mTORC1). Furthermore, the viral protease NS3 cleaves reticulophagy regulator 1 (FAM134B) to block reticulophagy so that ZIKV can use the ER as a replication site. Influenza A virus (IAV) M2 binds to and relocalizes LC3 to the plasma membrane. A highly pathogenic IAV H5N1 strain modulates the AKT–tuberin (TSC2)–mTOR pathway to induce autophagy. Human parainfluenza virus type 3 (HPIV3) also directly inhibits the interaction between syntaxin 17 (STX17) and synaptosomal-associated protein 29 (SNAP29) by expressing phosphoprotein P, resulting in the accumulation of autophagosomes. HPIV3 matrix protein M interacts with elongation factor Tu, mitochondrial (TUFM), inducing mitophagy to inhibit the interferon response. Hepatitis C virus (HCV) has multiple targets to regulate the autophagic pathway. The RNA-dependent RNA polymerase NS5B binds to ATG5. By differentially inducing the expression of Rubicon and ultraviolet radiation resistance-associated gene protein (UVRAG), HCV NS4B temporally regulates the autophagic flux to enhance viral replication. Host immunity-related GTPase family M protein (IRGM) is also targeted by HCV for Golgi apparatus fragmentation and viral replication. Viral proteins inducing or inhibiting autophagy are displayed in red and blue, respectively. ARF, ADB ribosylation factor 1; GBF1, Golgi-specific brefeldin A-resistance guanine nucleotide exchange factor 1; IRS1, insulin receptor substrate 1; MHV68, murine γ-herpesvirus 68; PAS, pre-autophagosomal structure; PI3K, phosphoinositide 3-kinase; PtdIns3P, phosphatidylinositol-3-phosphate; Ub, ubiquitin; VPS34, vacuolar protein sorting 34; WIPI, WD-repeat domain phosphoinositide-interacting protein.

Text mining of the figure suggests these Homo sapiens genes: TSC2, ULK1, EDEM1, ATG12, UVRAG, IRS1, ATG5, ATG3, GBF1, IRGM, STX17, SNAP29, TBK1, PPIA, TUFM, EIF2A
